MNXR182247: RXN-5921.c.metaexp.D-CARNITINE_NADP_NADPH

Reaction: trimethylamine (MNXM1094294) + (3R)-3-hydroxy-4-oxobutanoate (MNXM148316) + NADP(+) (MNXM5) + H2O (WATER) = (S)-carnitine (MNXM1105736) + H(+) (MNXM1) + O2 (MNXM735438) + NADPH (MNXM738702)
Mass and charge balanced.
Compounds:
- trimethylamine (MNXM1094294; chebi:58389), C3H10N, charge 1, SMILES C[NH+](C)C
- (3R)-3-hydroxy-4-oxobutanoate (MNXM148316; chebi:138809), C4H5O4, charge -1, SMILES O=C[C@H](O)CC(=O)[O-]
- NADP(+) (MNXM5; chebi:58349), C21H25N7O17P3, charge -3, SMILES NC(=O)C1=CC=C[N+]([C@@H]2O[C@H](COP(=O)([O-])OP(=O)([O-])OC[C@H]3O[C@@H](N4C=NC5=C4N=CN=C5N)[C@H](OP(=O)([O-])[O-])[C@@H]3O)[C@@H](O)[C@H]2O)=C1
- H2O (WATER; mnx:WATER), H2O, charge 0, SMILES [H]O[H]
- (S)-carnitine (MNXM1105736; chebi:11060), C7H15NO3, charge 0, SMILES C[N+](C)(C)C[C@@H](O)CC(=O)[O-]
- H(+) (MNXM1; mnx:PROTON), H, charge 1, SMILES [H+]
- O2 (MNXM735438; chebi:15379), O2, charge 0, SMILES O=O
- NADPH (MNXM738702; chebi:57783), C21H26N7O17P3, charge -4, SMILES NC(=O)C1=CN([C@@H]2O[C@H](COP(=O)([O-])OP(=O)([O-])OC[C@H]3O[C@@H](N4C=NC5=C4N=CN=C5N)[C@H](OP(=O)([O-])[O-])[C@@H]3O)[C@@H](O)[C@H]2O)C=CC1

The same reaction in each source database:
- ModelSEED rxn37259 (RXN-5921.c.metaexp.D-CARNITINE_NADP_NADPH): NADPH + O2 + H+ + D-Carnitine = H2O + NADP + (CH3)3N + D,L-malic semialdehyde
